CDP-D-arabitol biosynthesis (MetaCyc pathway; reactions matched in BKMS-react)

1. D-xylulose 5-phosphate + CTP + H+ = CDP-D-xylulose + diphosphate
   enzyme:  (EC 2.7.7)
   note: natural substrates
   ids: MetaCyc RXN-13104
2. CDP-D-xylulose + NADPH + H+ = CDP-D-arabinitol + NADP+
   enzyme: no enzyme assigned
   note: natural substrates
   ids: MetaCyc RXN-13105
3. CDP-D-xylulose + NADH + H+ = CDP-D-arabinitol + NAD+
   enzyme: no enzyme assigned
   note: natural substrates
   ids: MetaCyc RXN-13105_WOP
Gene names in square brackets are Swiss-Prot proteins with that EC number.